Biosynthesis of unsaturated fatty acids

ModelSEED model template for mycobacteria. Each reaction is followed by the functional roles that bring it into a model.

H+ + Malonyl-CoA + Palmitoyl-CoA <=> CoA + CO2 + 3-Oxostearoyl-CoA (rxn07572; conditional)
NADPH + H+ + 3-Oxostearoyl-CoA <=> NADP + 3-Hydroxystearoyl-CoA (rxn07573; gapfilling)
3-Hydroxystearoyl-CoA <=> H2O + (2E)-Octadecenoyl-CoA (rxn07574; conditional)
NADPH + H+ + (2E)-Octadecenoyl-CoA <=> NADP + strcoa (rxn07575; conditional)
H2O + strcoa <=> CoA + H+ + ocdca (rxn08444; conditional)
(6Z,9Z,12Z,15Z,18Z,21Z)-3-Hydroxytetracosahexa-6,9,12,15,18,21- enoyl-CoA <=> H2O + (2E,6Z,9Z,12Z,15Z,18Z,21Z)-Tetracosahepta-2,6,9,12,15,18,21-enoyl- CoA (rxn07725; conditional)
FAD + (6Z,9Z,12Z,15Z,18Z,21Z)-Tetracosahexaenoyl-CoA <=> FADH2 + (2E,6Z,9Z,12Z,15Z,18Z,21Z)-Tetracosahepta-2,6,9,12,15,18,21-enoyl- CoA (rxn07724; conditional)
NAD + (6Z,9Z,12Z,15Z,18Z,21Z)-3-Hydroxytetracosahexa-6,9,12,15,18,21- enoyl-CoA <=> NADH + H+ + (6Z,9Z,12Z,15Z,18Z,21Z)-3-Oxotetracosahexa-6,9,12,15,18,21-enoyl-CoA (rxn07726; conditional)
  requires: long-chain-3-hydroxyacyl-CoA dehydrogenase (EC 1.1.1.211)
Acetyl-CoA + (4Z,7Z,10Z,13Z,16Z,19Z)-Docosahexaenoyl-CoA <=> CoA + (6Z,9Z,12Z,15Z,18Z,21Z)-3-Oxotetracosahexa-6,9,12,15,18,21-enoyl-CoA (rxn07727; conditional)
(6Z,9Z,12Z,15Z,18Z)-3-Hydroxytetracosapenta-6,9,12,15,18-enoyl-CoA <=> H2O + (2E,6Z,9Z,12Z,15Z,18Z)-Tetracosahexa-2,6,9,12,15,18-enoyl-CoA (rxn07741; conditional)
FAD + (6Z,9Z,12Z,15Z,18Z)-Tetracosapentaenoyl-CoA <=> FADH2 + (2E,6Z,9Z,12Z,15Z,18Z)-Tetracosahexa-2,6,9,12,15,18-enoyl-CoA (rxn07740; conditional)
NAD + (6Z,9Z,12Z,15Z,18Z)-3-Hydroxytetracosapenta-6,9,12,15,18-enoyl-CoA <=> NADH + H+ + (6Z,9Z,12Z,15Z,18Z)-3-Oxotetracosapenta-6,9,12,15,18-enoyl-CoA (rxn07742; conditional)
  requires: long-chain-3-hydroxyacyl-CoA dehydrogenase (EC 1.1.1.211)
Acetyl-CoA + (4Z,7Z,10Z,13Z,16Z)-Docosapentaenoyl-CoA <=> CoA + (6Z,9Z,12Z,15Z,18Z)-3-Oxotetracosapenta-6,9,12,15,18-enoyl-CoA (rxn07743; conditional)
H2O + Icosanoyl-CoA <=> CoA + H+ + Arachidic acid (rxn11710; conditional)
H2O + Oleoyl-CoA <=> CoA + H+ + Oleate (rxn11711; conditional)
H2O + Linoleoyl-CoA <=> CoA + H+ + Linoleate (rxn11712; conditional)
H2O + alpha-Linolenoyl-CoA <=> CoA + H+ + Linolenate (rxn11713; conditional)
H2O + (5Z,8Z,11Z,14Z,17Z)-Icosapentaenoyl-CoA <=> CoA + H+ + Eicosapentaenoic acid (rxn11714; conditional)
H2O + (4Z,7Z,10Z,13Z,16Z,19Z)-Docosahexaenoyl-CoA <=> CoA + H+ + Docosahexaenoic acid (rxn11715; conditional)
H2O + 8,11,14-Icosatrienoyl-CoA <=> CoA + H+ + 8,11,14-Icosatrienoate (rxn11717; conditional)
H2O + Arachidonyl-CoA <=> CoA + H+ + Arachidonate (rxn11718; conditional)
H2O + Behenoyl-CoA <=> CoA + H+ + Docosanoate (rxn11719; conditional)
H2O + Lignoceroyl-CoA <=> CoA + H+ + tetracosanoate (rxn11720; conditional)
H2O + Icosenoyl-CoA <=> CoA + H+ + Icosenoic acid (rxn11721; conditional)
H2O + Docosenoyl-CoA <=> CoA + H+ + Erucic acid (rxn11722; conditional)
H2O + (7Z,10Z,13Z,16Z,19Z)-Docosapentaenoyl-CoA <=> CoA + H+ + Docosapentaenoic acid (rxn11724; conditional)
H2O + (11Z,14Z)-Icosadienoyl-CoA <=> CoA + H+ + Icosadienoic acid (rxn11725; conditional)
H2O + (7Z,10Z,13Z,16Z)-Docosatetraenoyl-CoA <=> CoA + H+ + Adrenic acid (rxn11726; conditional)
H2O + (11Z,14Z,17Z)-Icosatrienoyl-CoA <=> CoA + H+ + ETA (rxn11727; conditional)
H2O + (13Z,16Z)-Docosadi-13,16-enoyl-CoA <=> CoA + H+ + 13,16-Docosadienoic acid (rxn11801; conditional)